Organism: Homo sapiens
Category: Metabolite Pathway / Metabolic

Description
Calcium levulinate is a drug that is not metabolized by the human body as determined by current research and biotransformer analysis. Calcium levulinate passes through the liver and is then excreted from the body mainly through the kidney.

Proteins
Solute carrier organic anion transporter family member 1B1 (SLCO1B1, Q9Y6L6)

Compounds and other labels in the diagram
Calcium; Liver

References
PMID 29126136, PMID 10358072, PMID 10601278, PMID 10644574

Pathway: Calcium levulinate Drug Metabolism (SMP0130562, PW132230)